SynGO synapse annotation of Rpl22
GO-CAM causal activity model. Organism: Mus musculus.
Rationale: 14/5/2018 Pim rule: NAS_CPLX_1 rationale: Polyribosomes are present in dendritic spines (PMID:12165474, electron microscopy). RL22 is a generally accepted constituent of the ribosome. No functions of RL22 are known independent from the ribosomal complex. Inference to term 'ribosome (GO:0005840)' part_of 'postsynapse (GO:0098794)' is trivial. C_ref CC: PMID:12165474 (dendritic spine head) P_inf CC: SynGO ID #3153 P_inf CC additional: - Collins et al.(2006), PMID:16635246, consensus, prep:psd - Distler et al.(2014), PMID:25211037, Table S1, prep:synapse Complex membership: RL22 protein is a fixed member of the 60S ribosomal subunit complex. - Shown in crystal structure (PMID:28138070, see Fig.1, name: el22) - GO annotations to 'structural constituent of ribosome' (ISO and IEA). Experimental description: "In-depth protein profiling of the postsynaptic density from mouse hippocampus using data-independent acquisition proteomics."

Annotated activities:
1. activity of Rpl22 [PMID 25211037]
   occurs in: ribosome (part of postsynapse) [PMID 25211037]

Gene products: Rpl22